Organism: Homo sapiens
Category: Metabolite Pathway / Drug Action

Proteins
Protein kinase C alpha type (PRKCA, P17252); Histamine H1 receptor (HRH1, P35367); Nitric oxide synthase, endothelial (NOS3, P29474); Voltage-dependent P/Q-type calcium channel subunit alpha-1A (CACNA1A, O00555); Voltage-dependent L-type calcium channel subunit beta-1 (CACNB1, Q02641); Voltage-dependent calcium channel subunit alpha-2/delta-2 (CACNA2D2, Q9NY47); Inositol 1,4,5-trisphosphate receptor type 1 (ITPR1, Q14643); Myosin light chain 3 (MYL3, P08590); Calmodulin-1 (CALM1, P0DP23); Myosin light chain kinase, smooth muscle (MYLK, Q15746); Phospholipase; Calmodulin

Genes in the diagram
GNAQ, PLCB1, PPP1CB

Compounds and other labels in the diagram
Activation; Calcium; Citrulline; diacylglycerol; FAD; Flavin Mononucleotide; Histamine; Hydrogen Ion; Inhibition; Inositol 1,4,5-trisphosphate; L-Arginine; Magnesium; Manganese; NADP; NADPH; Nitric oxide; Oxygen; Phosphatidylinositol 4,5-bisphosphate; Protein; Tetrahydrobiopterin; Water

Summary
Cariprazine is an H1-antihistamine. H1-antihistamines interfere with the agonist action of histamine at the H1 receptor and are administered to attenuate inflammatory process in order to treat conditions such as allergic rhinitis, allergic conjunctivitis, and urticaria. H1-antihistamines act on H1 receptors in T-cells to inhibit the immune response, in blood vessels to constrict dilated blood vessels, and in smooth muscles of lungs and intestines to relax those muscles. Allergies causes blood vessel dilation which causes swelling (edema) and fluid leakage. Cariprazine inhibits the H1 histamine receptor on blood vessel endothelial cells. This normally activates the Gq signalling cascade which activates phospholipase C which catalyzes the production of Inositol 1,4,5-trisphosphate (IP3) and Diacylglycerol (DAG). Because of the inhibition, IP3 doesn't activate the release of calcium from the sarcoplasmic reticulum, and DAG doesn't activate the release of calcium into the cytosol of the endothelial cell. This causes a low concentration of calcium in the cytosol, and it, therefore, cannot bind to calmodulin. Calcium bound calmodulin is required for the activation of the calmodulin-binding domain of nitric oxide synthase. The inhibition of nitric oxide synthesis prevents the activation of myosin light chain phosphatase. This causes an accumulation of myosin light chain-phosphate which causes the muscle to contract and the blood vessel to constrict, decreasing the swelling and fluid leakage from the blood vessels caused by allergens.

References
PMID 22035879, PMID 7913608, PMID 2174351, PMID 26499181, PMID 11752352, PMID 2890562, PMID 6387510, PMID 1678430, PMID 4074605, PMID 6449094, PMID 29126136, PMID 6385987, PMID 7925473, PMID 12508121, PMID 3417683, PMID 3357795, PMID 2789520

Pathway: Cariprazine H1-Antihistamine Blood Vessel Constriction Action Pathway (SMP0175064)